MNXR102017: Noradrenaline secretion via secretory vesicle (ATP driven)

Reaction: 2 H(+) [side 1] + 3 (R)-noradrenaline [side 2] + 2 ADP [side 1] + 2 phosphate [side 1] = 3 (R)-noradrenaline [side 1] + 2 ATP [side 1] + 2 H2O [side 1]
Mass and charge balanced. Transport between compartments.

The same reaction in each source database:
- BiGG NRPPHRVESSEC (Noradrenaline secretion via secretory vesicle (ATP driven)): 2 ADP C10H12N5O10P2 [cytosol] + 2 H+ [cytosol] + 2 Phosphate [cytosol] + 3 Norepinephrine [extracellular] = 2 ATP C10H12N5O13P3 [cytosol] + 2 H2O H2O [cytosol] + 3 Norepinephrine [cytosol]
